Organism: Homo sapiens
Source: miRTarBase
Content: experimentally tested microRNA to target interactions; genes are those of the organism named

Repressed targets with strong evidence (9):
- BIRC7 (baculoviral IAP repeat containing 7): Luciferase reporter assay, qRT-PCR, Western blot; PMID 23069480
- CCND2 (cyclin D2): Luciferase reporter assay, qRT-PCR, Western blot; PMID 26225959
- CCNT1 (cyclin T1): Luciferase reporter assay (site UGUAUCUUCCCUCUUCUUGCCAG, UUUUAUCUUCCCUCCCUGUUCCUU); PMID 19148268
- FGFR1 (fibroblast growth factor receptor 1): Luciferase reporter assay (site AGACCTGGACCGCAT, GTACCTGGACCTGTC); PMID 24357456
- FSTL1 (follistatin like 1): Luciferase reporter assay, Next Generation Sequencing (NGS), Northern blot, qRT-PCR, Western blot (site cugucucuucuuuuuucuggacc, cccacaugccgugacucuggacu); PMID 26386648
- JAK3 (Janus kinase 3): Western blot; PMID 27063186
- MET (MET proto-oncogene, receptor tyrosine kinase): Luciferase reporter assay, qRT-PCR, Western blot (site AACUCCUGGACU, AACUCGACCUGGC); PMID 21658389
- NNAT (neuronatin): Immunofluorescence, Luciferase reporter assay, Microarray, qRT-PCR, Western blot; PMID 24519663
- PBX1 (PBX homeobox 1): qRT-PCR, Western blot; PMID 23989979

Tested and not found to be a functional target (1):
- NTRK3 (neurotrophic receptor tyrosine kinase 3): Luciferase reporter assay; PMID 19370765

Weak evidence from HITS-CLIP, PMID 23313552 (1):
CEMIP2

Weak evidence from HITS-CLIP, PMID 23706177 (1):
- FAM227A (family with sequence similarity 227 member A)

Weak evidence from HITS-CLIP, PMID 23824327 (12):
BACE2, CD59, IKZF3, KIAA0930, MON1B, NFE2L1, PCDH19, PURB, RAB17, RBM23, RNF217, ZNF417

Weak evidence from HITS-CLIP, PMID 27418678 (1):
- ARHGAP35 (Rho GTPase activating protein 35)

Weak evidence from HITS-CLIP, PMID 28735896 (1):
- ECE1 (endothelin converting enzyme 1)

Weak evidence from PAR-CLIP, PMID 20371350 (6):
ATF7IP ATG2A GPR82 LPCAT3 SIX4 YWHAH

Weak evidence from PAR-CLIP, PMID 21572407 (6):
- BAZ2A (bromodomain adjacent to zinc finger domain 2A)
- DIDO1 (death inducer-obliterator 1)
- GOSR1 (golgi SNAP receptor complex member 1)
- NUP43 (nucleoporin 43)
- RAB34 (RAB34, member RAS oncogene family)
- ZNF566 (zinc finger protein 566)

Weak evidence from PAR-CLIP, PMID 22012620 (1):
- ARHGAP27 (Rho GTPase activating protein 27)

Weak evidence from PAR-CLIP, PMID 22100165 (1):
PLPP6

Weak evidence from PAR-CLIP, PMID 22291592 (2):
GINS2 TBC1D19

Weak evidence from PAR-CLIP, PMID 23446348 (2):
- HNRNPU (heterogeneous nuclear ribonucleoprotein U)
- PLXDC2 (plexin domain containing 2)

Weak evidence from PAR-CLIP, PMID 23592263 (13):
ARHGAP1, BCL2L1, CDKN1A, LDB1, MAVS, MRPS27, NCS1, PRRC2B, SCD, SND1, THBS1, WSB1, ZDHHC6

Weak evidence from PAR-CLIP, PMID 26701625 (11):
- APLP2 (amyloid beta precursor like protein 2)
- CDS2 (CDP-diacylglycerol synthase 2)
- FOXK1 (forkhead box K1)
- KPNA6 (karyopherin subunit alpha 6)
- LGALS3BP (galectin 3 binding protein)
- LTBP4 (latent transforming growth factor beta binding protein 4)
- MAP2K7 (mitogen-activated protein kinase kinase 7)
- MAZ (MYC associated zinc finger protein)
- MLX (MAX dimerization protein MLX)
- MNT (MAX network transcriptional repressor)
- MPP2 (MAGUK p55 scaffold protein 2)

Weak evidence from PAR-CLIP, PMID 27292025 (5):
- S1PR1 (sphingosine-1-phosphate receptor 1)
- PROX1 (prospero homeobox 1)
- POFUT3 (protein O-fucosyltransferase 3)
- IGSF8 (immunoglobulin superfamily member 8)
- RPL41 (ribosomal protein L41)

Weak evidence from qRT-PCR, PMID 18667440 (1):
- MYB (MYB proto-oncogene, transcription factor)

microRNA: hsa-miR-198
